EC 4.3.1.16: threo-3-hydroxy-L-aspartate ammonia-lyase

Other names: L-threo-3-hydroxyaspartate dehydratase; threo-3-hydroxyaspartate dehydratase
Class: Lyases (EC 4.-.-.-) > Carbon-nitrogen lyases (EC 4.3.-.-) > Ammonia-lyases (EC 4.3.1.-)
Reaction catalysed:
- (3S)-3-hydroxy-L-aspartate = oxaloacetate + NH4(+)
Rhea reactions: (3S)-3-hydroxy-L-aspartate = oxaloacetate + NH4(+) (RHEA:12424)
Comments:
- The enzyme, purified from the bacterium Pseudomonas sp. T62, is highly specific, and does not accept any other stereoisomer of 3-hydroxyaspartate.
- Different from EC 4.3.1.20 and EC 4.3.1.27.
- Requires a divalent cation such as Mn(2+), Mg(2+), or Ca(2+).
Cofactors recorded on its proteins: pyridoxal 5'-phosphate (2), Mn(2+) (2), Mg(2+) (2), Ca(2+) (2)

Swiss-Prot proteins (2 in 2 organisms):
- Pseudomonas sp: thadh (A4F2N8)
- Saccharomyces cerevisiae (strain ATCC 204508 / S288c) (Baker's yeast): SRY1 (P36007)
